2-acetoxy-5-(2-4-(trifluoromethyl)phenethylamino)benzoic acid
Mus musculus, Comparative Toxicogenomics Database, MeSH C575483

Interactions in context:
- 2-acetoxy-5-(2-4-(trifluoromethyl)phenethylamino)benzoic acid inhibits the reaction [[Choline deficiency co-treated with Ethionine] results in increased expression of IL1B protein] (PMID 22575522)
- 2-acetoxy-5-(2-4-(trifluoromethyl)phenethylamino)benzoic acid inhibits the reaction [[Choline deficiency co-treated with Ethionine] results in increased expression of TNF protein] (PMID 22575522)

Effects on cell and tissue processes:
- 2-acetoxy-5-(2-4-(trifluoromethyl)phenethylamino)benzoic acid inhibits the reaction [[Choline deficiency co-treated with Ethionine] results in increased lipid oxidation], in Pancreas (PMID 22575522)
- 2-acetoxy-5-(2-4-(trifluoromethyl)phenethylamino)benzoic acid inhibits the reaction [[Choline deficiency co-treated with Ethionine] results in increased lipid oxidation], in Plasma (PMID 22575522)
- 2-acetoxy-5-(2-4-(trifluoromethyl)phenethylamino)benzoic acid inhibits the reaction [[[Choline deficiency co-treated with Ethionine] results in increased lipid oxidation] which results in increased abundance of Malondialdehyde], in Pancreas (PMID 22575522)
- 2-acetoxy-5-(2-4-(trifluoromethyl)phenethylamino)benzoic acid inhibits the reaction [[[Choline deficiency co-treated with Ethionine] results in increased lipid oxidation] which results in increased abundance of Malondialdehyde], in Plasma (PMID 22575522)
- 2-acetoxy-5-(2-4-(trifluoromethyl)phenethylamino)benzoic acid inhibits the reaction [[Choline deficiency co-treated with Ethionine] results in increased positive regulation of cellular extravasation], in Pancreas (PMID 22575522)
- 2-acetoxy-5-(2-4-(trifluoromethyl)phenethylamino)benzoic acid inhibits the reaction [[Choline deficiency co-treated with Ethionine] results in increased positive regulation of cellular extravasation], in Lung (PMID 22575522)
- 2-acetoxy-5-(2-4-(trifluoromethyl)phenethylamino)benzoic acid inhibits the reaction [[Choline deficiency co-treated with Ethionine] results in increased positive regulation of necrotic cell death], in Pancreas (PMID 22575522)
- 2-acetoxy-5-(2-4-(trifluoromethyl)phenethylamino)benzoic acid inhibits the reaction [[Choline deficiency co-treated with Ethionine] results in increased positive regulation of necrotic cell death], in Liver (PMID 22575522)
